C9orf78 (Homo sapiens): relations recorded in Comparative Toxicogenomics Database

C9orf78 is affected by FR900359 [PMID 37730182]; caffeine [PMID 35688186]; quercetin [PMID 35688186].